References for The Phospholamban (Ca2+-channel and Ca2+-ATPase Regulator) (PLB) Family (TC 1.A.50)
============================================================

Aguayo-Ortiz, R. and L.M. Espinoza-Fonseca. (2020). Atomistic Structure and Dynamics of the Ca-ATPase Bound to Phosphorylated Phospholamban. Int J Mol Sci 21:.
Aguayo-Ortiz, R., E. Fernández-de Gortari, and L.M. Espinoza-Fonseca. (2020). Conserved Luminal C-Terminal Domain Dynamically Controls Interdomain Communication in Sarcolipin. J Chem Inf Model 60: 3985-3991.
Akin, B.L., T.D. Hurley, Z. Chen, and L.R. Jones. (2013). The structural basis for phospholamban inhibition of the calcium pump in sarcoplasmic reticulum. J. Biol. Chem. 288: 30181-30191.
Alford, R.F., N. Smolin, H.S. Young, J.J. Gray, and S.L. Robia. (2020). Protein docking and steered molecular dynamics suggest alternative phospholamban-binding sites on the SERCA calcium transporter. J. Biol. Chem. [Epub: Ahead of Print]
Anderson, D.M., C.A. Makarewich, K.M. Anderson, J.M. Shelton, S. Bezprozvannaya, R. Bassel-Duby, and E.N. Olson. (2016). Widespread control of calcium signaling by a family of SERCA-inhibiting micropeptides. Sci Signal 9: ra119.
Anderson, D.M., K.M. Anderson, C.L. Chang, C.A. Makarewich, B.R. Nelson, J.R. McAnally, P. Kasaragod, J.M. Shelton, J. Liou, R. Bassel-Duby, and E.N. Olson. (2015). A micropeptide encoded by a putative long noncoding RNA regulates muscle performance. Cell 160: 595-606.
Aneiros, A., I. García, J.R. Martínez, A.L. Harvey, A.J. Anderson, D.L. Marshall, A. Engström, U. Hellman, and E. Karlsson. (1993). A potassium channel toxin from the secretion of the sea anemone Bunodosoma granulifera. Isolation, amino acid sequence and biological activity. Biochim. Biophys. Acta. 1157: 86-92.
Armanious, G.P., M.J. Lemieux, L.M. Espinoza-Fonseca, and H.S. Young. (2024). Missense variants in phospholamban and cardiac myosin binding protein identified in patients with a family history and clinical diagnosis of dilated cardiomyopathy. Biochim. Biophys. Acta. Mol. Cell Res 1871: 119699.
Asahi, M., N.M. Green, K. Kurzydlowski, M. Tada, and D.H. MacLennan. (2001). Phospholamban domain IB forms an interaction site with the loop between transmembrane helices M6 and M7 of sarco(endo)plasmic reticulum Ca2+ ATPases. Proc. Natl. Acad. Sci. USA 98: 10061-10066.
Asahi, M., Y. Kimura, K. Kurzydlowski, M. Tada and D.H. MacLennan (1999). Transmembrane helix M6 in Sarco(endo)plasmic reticulum Ca2+-ATPase forms a functional interaction site. J. Biol. Chem. 274: 32855-32862.
Autry, J.M., J.E. Rubin, S.D. Pietrini, D.L. Winters, S.L. Robia, and D.D. Thomas. (2011). Oligomeric interactions of sarcolipin and the Ca-ATPase. J. Biol. Chem. 286: 31697-31706.
Babu, G.J., P. Bhupathy, N.N. Petrashevskaya, H. Wang, S. Raman, D. Wheeler, G. Jagatheesan, D. Wieczorek, A. Schwartz, P.M. Janssen, M.T. Ziolo, and M. Periasamy. (2006). Targeted overexpression of sarcolipin in the mouse heart decreases sarcoplasmic reticulum calcium transport and cardiac contractility. J. Biol. Chem. 281: 3972-3979.
Becucci, L., A. Cembran, C.B. Karim, D.D. Thomas, R. Guidelli, J. Gao, and G. Veglia. (2009). On the function of pentameric phospholamban: ion channel or storage form? Biophys. J. 96: L60-62.
Braun, J.L., A.C.T. Teng, M.S. Geromella, C.R. Ryan, R.K. Fenech, R.E.K. MacPherson, A.O. Gramolini, and V.A. Fajardo. (2021). Neuron.atin promotes SERCA uncoupling and its expression is altered in skeletal muscles of high-fat diet-fed mice. FEBS Lett. 595: 2756-2767.
Cao, Y., R. Yang, J. Sun, W. Zhang, I. Lee, W. Wang, and X. Meng. (2020). Effects of Amino Acid Modifications on the Permeability of the Pentameric Sarcolipin Channel. Proteins. [Epub: Ahead of Print]
Cao, Y., R. Yang, W. Wang, S. Jiang, C. Yang, Q. Wang, N. Liu, Y. Xue, I. Lee, X. Meng, and Z. Yuan. (2022). Effects of membrane lipids on phospholamban pentameric channel structure and ion transportation mechanisms. Int J Biol Macromol. [Epub: Ahead of Print]
Cao, Y., X. Wu, I. Lee, and X. Wang. (2015). Molecular dynamics of water and monovalent-ions transportation mechanisms of pentameric sarcolipin. Proteins. [Epub: Ahead of Print]
Cao, Y., X. Wu, X. Wang, H. Sun, and I. Lee. (2016). Transmembrane dynamics of the Thr-5 phosphorylated sarcolipin pentameric channel. Arch Biochem Biophys 604: 143-151.
Chu, G., L. Li, Y. Sato, J.M. Harrer, V.J. Kadambi, B.D. Hoit, D.M. Bers and E.G. Kranias (1998). Pentameric assembly of phospholamban facilitates inhibition of cardiac function in vivo. J. Biol. Chem. 273: 33674-33680.
Clayton, J.C., E. Hughes, and D.A. Middleton. (2005). Spectroscopic studies of phospholamban variants in phospholipid bilayers. Biochem Soc Trans 33: 913-915.
Cleary, S.R., A.C.T. Teng, A.D. Kongmeneck, X. Fang, T.A. Phillips, E.E. Cho, P. Kekenes-Huskey, A.O. Gramolini, and S.L. Robia. (2023). Dilated cardiomyopathy variant R14del increases phospholamban pentamer stability, blunting dynamic regulation of cardiac calcium handling. bioRxiv.
Cleary, S.R., J. Seflova, E.E. Cho, K. Bisht, H. Khandelia, L.M. Espinoza-Fonseca, and S.L. Robia. (2024). Phospholamban inhibits the cardiac calcium pump by interrupting an allosteric activation pathway. J. Biol. Chem. 300: 107267.
Desmond, P.F., A. Labuza, J. Muriel, M.L. Markwardt, A.E. Mancini, M.A. Rizzo, and R.J. Bloch. (2017). Interactions between Small Ankyrin 1 and Sarcolipin Coordinately Regulate Activity of the Sarco(endo)plasmic Reticulum Ca2+-ATPase (SERCA1). J. Biol. Chem. [Epub: Ahead of Print]
Fernández-de Gortari, E. and L.M. Espinoza-Fonseca. (2018). Structural basis for relief of phospholamban-mediated inhibition of the sarcoplasmic reticulum Ca-ATPase at saturating Ca conditions. J. Biol. Chem. 293: 12405-12414.
Franck, J.P.C., E. Slight-Simcoe, and N.C. Wegner. (2019). Endothermy in the smalleye opah (Lampris incognitus): A potential role for the uncoupling protein sarcolipin. Comp Biochem Physiol A Mol Integr Physiol 233: 48-52.
Fujii, J., A. Zarain-Herzberg, H.F. Willard, M. Tada and D.H. MacLennan (1991). Structure of the rabbit phospholamban gene, cloning of the human cDNA, and assignment of the gene to human chromosome 6. J. Biol. Chem. 266: 11669-11675.
Glaves, J.P., J.O. Primeau, L.M. Espinoza-Fonseca, M.J. Lemieux, and H.S. Young. (2019). The Phospholamban Pentamer Alters Function of the Sarcoplasmic Reticulum Calcium Pump SERCA. Biophys. J. 116: 633-647.
Glaves, J.P., J.O. Primeau, P.A. Gorski, L.M. Espinoza-Fonseca, M.J. Lemieux, and H.S. Young. (2020). Interaction of a Sarcolipin Pentamer and Monomer with the Sarcoplasmic Reticulum Calcium Pump, SERCA. Biophys. J. 118: 518-531.
Houndonougbo, Y., K. Kuczera, and G.S. Jas. (2005). Structure and dynamics of phospholamban in solution and in membrane bilayer: computer simulations. Biochemistry 44: 1780-1792.
Hughes, E. and D.A. Middleton. (2003). Solid-state NMR reveals structural changes in phospholamban accompanying the functional regulation of Ca2+-ATPase. J. Biol. Chem. 278: 20835-20842.
Hughes, E., J.C. Clayton, A. Kitmitto, M. Esmann, and D.A. Middleton. (2007). Beta-sheet pore-forming peptides selected from a rational combinatorial library: mechanism of pore formation in lipid vesicles and activity in biological membranes. J. Biol. Chem. 282(36):26603-26613.
Hughes, E., R. Edwards, and D.A. Middleton. (2010). Heparin-derived oligosaccharides interact with the phospholamban cytoplasmic domain and stimulate SERCA function. Biochem. Biophys. Res. Commun. 401: 370-375.
Karim, C.B., Z. Zhang, E.C. Howard, K.D. Torgersen, and D.D. Thomas. (2006). Phosphorylation-dependent conformational switch in spin-labeled phospholamban bound to SERCA. J. Mol. Biol. 358: 1032-1040.
Kovacs, R.J., M.T. Nelson, H.K. Simmerman, and L.R. Jones. (1988). Phospholamban forms Ca2+-selective channels in lipid bilayers. J. Biol. Chem. 263: 18364-18368.
Li, A., S.L. Yuen, D.R. Stroik, E. Kleinboehl, R.L. Cornea, and D.D. Thomas. (2021). The transmembrane peptide DWORF activates SERCA2a via dual mechanisms. J. Biol. Chem. 296: 100412.
Li, J., D.J. Bigelow, and T.C. Squier. (2004). Conformational changes within the cytosolic portion of phospholamban upon release of Ca-ATPase inhibition. Biochemistry 43: 3870-3879.
Liu, A.Y., N. Rathod, G. Guerrero-Serna, H.S. Young, and L.M. Espinoza-Fonseca. (2023). Functional Role of an Unusual Transmembrane Acidic Residue in the Calcium Pump Regulator Myoregulin. Biochemistry 62: 1331-1336.
Maffeo, C. and A. Aksimentiev. (2009). Structure, dynamics, and ion conductance of the phospholamban pentamer. Biophys. J. 96: 4853-4865.
Mall, S., R. Broadbridge, S.L. Harrison, M.G. Gore, A.G. Lee, and J.M. East. (2006). The presence of sarcolipin results in increased heat production by Ca2+-ATPase. J. Biol. Chem. 281: 36597-36602.
Martin, P.D., Z.M. James, and D.D. Thomas. (2018). Effect of Phosphorylation on Interactions between Transmembrane Domains of SERCA and Phospholamban. Biophys. J. 114: 2573-2583.
Metcalfe, E.E., N.J. Traaseth, and G. Veglia. (2005). Serine 16 phosphorylation induces an order-to-disorder transition in monomeric phospholamban. Biochemistry 44: 4386-4396.
Minamisawa, S., M. Hoshijima, G. Chu, C.A. Ward, K. Frank, Y. Gu, M.E. Martone, Y. Wang, J. Ross, Jr., E.G. Kranias, W.R. Giles and K.R. Chien (1999). Chronic phospholamban-sarcoplasmic reticulum calcium ATPase interaction is the critical calcium cycling defect in dilated cardiomyopathy. Cell 99: 313-322.
Nelson, B.R., C.A. Makarewich, D.M. Anderson, B.R. Winders, C.D. Troupes, F. Wu, A.L. Reese, J.R. McAnally, X. Chen, E.T. Kavalali, S.C. Cannon, S.R. Houser, R. Bassel-Duby, and E.N. Olson. (2016). Muscle physiology. A peptide encoded by a transcript annotated as long noncoding RNA enhances SERCA activity in muscle. Science 351: 271-275.
Nesmelov, Y.E., C.B. Karim, L. Song, P.G. Fajer, and D.D. Thomas. (2007). Rotational dynamics of phospholamban determined by multifrequency electron paramagnetic resonance. Biophys. J. 93: 2805-2812.
Oxenoid, K. and J.J. Chou. (2005). The structure of phospholamban pentamer reveals a channel-like architecture in membranes. Proc. Natl. Acad. Sci. USA 102: 10870-10875.
Rathod, N., J.J. Bak, J.O. Primeau, M.E. Fisher, L.M. Espinoza-Fonseca, M.J. Lemieux, and H.S. Young. (2021). Nothing Regular about the Regulins: Distinct Functional Properties of SERCA Transmembrane Peptide Regulatory Subunits. Int J Mol Sci 22:.
Reddy, U.V., D.K. Weber, S. Wang, E.K. Larsen, T. Gopinath, A. De Simone, S. Robia, and G. Veglia. (2021). A kink in DWORF helical structure controls the activation of the sarcoplasmic reticulum Ca-ATPase. Structure. [Epub: Ahead of Print]
Sahoo, S.K., S.A. Shaikh, D.H. Sopariwala, N.C. Bal, and M. Periasamy. (2013). Sarcolipin protein interaction with sarco(endo)plasmic reticulum Ca2+ ATPase (SERCA) is distinct from phospholamban protein, and only sarcolipin can promote uncoupling of the SERCA pump. J. Biol. Chem. 288: 6881-6889.
Shannon, T.R., G. Chu, E.G. Kranias and D.M. Bers (2001). Phospholamban decreases the energetic efficiency of the sarcoplasmic reticulum Ca pump. J. Biol. Chem. 276: 7195-7201.
Singh, D.R., M.P. Dalton, E.E. Cho, M.P. Pribadi, T.J. Zak, J. Šeflová, C.A. Makarewich, E.N. Olson, and S.L. Robia. (2019). Newly Discovered Micropeptide Regulators of SERCA Form Oligomers but Bind to the Pump as Monomers. J. Mol. Biol. 431: 4429-4443.
Smeazzetto, S., A. Sacconi, A.L. Schwan, G. Margheri, and F. Tadini-Buoninsegni. (2014). Binding of a monoclonal antibody to the phospholamban cytoplasmic domain interferes with the channel activity of phospholamban reconstituted in a tethered bilayer lipid membrane. Langmuir 30: 10384-10388.
Smeazzetto, S., A. Saponaro, H.S. Young, M.R. Moncelli, and G. Thiel. (2013). Structure-function relation of phospholamban: modulation of channel activity as a potential regulator of SERCA activity. PLoS One 8: e52744.
Smeazzetto, S., G.P. Armanious, M.R. Moncelli, J.J. Bak, M.J. Lemieux, H.S. Young, and F. Tadini-Buoninsegni. (2017). Conformational memory in the association of the transmembrane protein phospholamban with the sarcoplasmic reticulum calcium pump SERCA. J. Biol. Chem. 292: 21330-21339.
Traaseth, N.J., D.D. Thomas, and G. Veglia. (2006). Effects of Ser16 phosphorylation on the allosteric transitions of phospholamban/Ca2+-ATPase complex. J. Mol. Biol. 358: 1041-1050.
Weber, D.K., U.V. Reddy, S. Wang, E.K. Larsen, T. Gopinath, M.B. Gustavsson, R.L. Cornea, D.D. Thomas, A. De Simone, and G. Veglia. (2021). Structural basis for allosteric control of the SERCA-Phospholamban membrane complex by Ca and phosphorylation. Elife 10:.
Weber, D.K., U.V. Reddy, S.L. Robia, and G. Veglia. (2024). Pathological mutations in the phospholamban cytoplasmic region affect its topology and dynamics modulating the extent of SERCA inhibition. Biochim. Biophys. Acta. Biomembr 1866: 184370.
Zamoon, J., F. Nitu, C. Karim, D.D. Thomas, and G. Veglia. (2005). Mapping the interaction surface of a membrane protein: unveiling the conformational switch of phospholamban in calcium pump regulation. Proc. Natl. Acad. Sci. USA 102: 4747-4752.